Gene cluster studied by experiment.
Organism: Bacteroides ovatus strain ATCC 8483
Genome: NZ_CP012938.1, 5761137-5810545
Loci: Bovatus_RS25580-Bovatus_RS21805 (Bovatus_04432-Bovatus_04457)
Evidence: RNA-seq, reducing-sugar assay, growth assay
PMID: 39892338

Genes in order:

Bovatus_RS25045, 1-101 (-): DUF3791 domain-containing protein
Bovatus_RS25580, 1-276 (-): hypothetical protein
Bovatus_RS21685, 273-521 (-): DUF3791 domain-containing protein
Bovatus_RS21690, 682-2286 (-): transporter, TC 8.A.46.1.3
Bovatus_RS21695, 2306-5437 (-): transporter, TC 1.B.14.6.1
Bovatus_RS21700, 5649-6527 (-): sialate O-acetylesterase
Bovatus_RS21705, 6660-9623 (-): CAZyme, GH2
Bovatus_RS21710, 9823-14160 (-): transcription factor, HTH_AraC,DBD-SUPERFAMILY + 0036286,DBD-SUPERFAMILY + 0035607
Bovatus_RS21715, 14298-16199 (-): CAZyme, PL11
Bovatus_RS21720, 16420-17883 (+): CAZyme, GH28
Bovatus_RS21725, 18396-19940 (+): CAZyme, PL9_1
Bovatus_RS21730, 19987-20421 (+): hypothetical protein
Bovatus_RS21740, 20715-22025 (+): CAZyme, GH28
Bovatus_RS21745, 22328-24757 (+): CAZyme, CE20 + GH105
Bovatus_RS21750, 24931-26622 (+): CAZyme, PL1_2
Bovatus_RS21755, 26649-28922 (+): fasciclin domain-containing protein
Bovatus_RS21760, 28935-32201 (+): transporter, TC 1.B.14.6.1
Bovatus_RS21765, 32215-33762 (+): RagB/SusD family nutrient uptake outer membrane protein
Bovatus_RS21770, 33779-35512 (+): DUF5108 domain-containing protein
Bovatus_RS21775, 35520-37199 (+): hypothetical protein
Bovatus_RS21780, 37220-40360 (+): transporter, TC 1.B.14.6.1
Bovatus_RS21785, 40363-42036 (+): RagB/SusD family nutrient uptake outer membrane protein
Bovatus_RS21790, 42160-44271 (+): hypothetical protein
Bovatus_RS21795, 44288-47551 (+): DUF4450 domain-containing protein
Bovatus_RS21800, 47587-48996 (+): CAZyme, GH28
Bovatus_RS21805, 49029-49409 (+): transcription factor, GerE

This is pectic polysaccharide degradation locus of Bacteroides ovatus strain ATCC 8483 (PUL0788).